Other;SLC;SLC10
Organism: Homo sapiens
Source: Surfaceome, subclasses

Members (6):
1. SLC10A1, SLC10A2, SLC10A3, SLC10A4, SLC10A5, SLC10A6